AGE1 (SGD:S000002932)
GO-CAM causal activity model. Organism: Saccharomyces cerevisiae S288C.

Annotated activities:
- AGE1 has GTPase activator activity [PMID 12627398]
- AGE1 acts in endoplasmic reticulum to Golgi vesicle-mediated transport [PMID 9677411]
- AGE1 acts in intra-Golgi vesicle-mediated transport [PMID 9677411]
- AGE1 has phospholipid binding [PMID 21135091]
- AGE1 has zinc ion binding [PMID 30358795]
Other statements:
- AGE1 (located in cytoplasm) [PMID 14562095]
- AGE1 (located in endosome) [PMID 21135091]
- AGE1 (located in trans-Golgi network) [PMID 21135091]